gas2l3 (ZFIN:ZDB-GENE-030131-2560)
Organism: Danio rerio
Type: Gene Ontology causal activity model

Annotated activities:
- gas2l3 acts causally upstream of or within ventricular system development [PMID 25131197]
- gas2l3 acts causally upstream of or within cell proliferation in hindbrain ventricular zone [PMID 25131197]
- gas2l3 acts causally upstream of or within brain development [PMID 25131197]
Other statements:
- gas2l3 (located in microtubule) [PMID 25131197]
- gas2l3 (part of filamentous actin) [PMID 25131197]